Functional roles, each with the reactions it catalyses.

Glycerate kinase (EC 2.7.1.31)
  ATP + Glycerate <=> ADP + H+ + 3-Phosphoglycerate (rxn01102)
2-hydroxy-3-oxopropionate reductase (EC 1.1.1.60)
  NAD + Glycerate <=> NADH + H+ + Tartronate semialdehyde (rxn01280)
  NADP + Glycerate <=> NADPH + H+ + Tartronate semialdehyde (rxn01281)
Glyoxylate carboligase (EC 4.1.1.47)
  2 Glyoxalate + H+ <=> CO2 + Tartronate semialdehyde (rxn00010)
Dihydroorotase (EC 3.5.2.3)
  H2O + S-Dihydroorotate <=> H+ + N-Carbamoyl-L-aspartate (rxn01465)
Allantoinase (EC 3.5.2.5)
  H2O + Allantoin => H+ + Allantoate (rxn01748)
Allantoicase (EC 3.5.3.4)
  H2O + Allantoate <=> Urea + Ureidoglycolate (rxn01746)
Ureidoglycolate hydrolase (EC 3.5.3.19)
  H2O + 2 H+ + Ureidoglycolate => CO2 + 2 NH3 + Glyoxalate (rxn00327)
Ureidoglycolate dehydrogenase (EC 1.1.1.154)
  NADH + H+ + Oxalurate => NAD + Ureidoglycolate (rxn02102)
  NADPH + H+ + Oxalurate => NADP + Ureidoglycolate (rxn02103)
Allantoate amidohydrolase (EC 3.5.3.9)
  H2O + 2 H+ + Allantoate => CO2 + NH3 + Ureidoglycine (rxn01747)
  H2O + Ureidoglycine => NH3 + Ureidoglycolate (rxn03842)

These steps belong to the SEED subsystem Allantoin degradation.
Class: Nitrogen Metabolism